ZNF160 (Homo sapiens): relations recorded in Comparative Toxicogenomics Database
Pathway Commons computed the links between genes from records about chemicals. Many just mean that two genes share a chemical or a treatment in the cited papers.

ZNF160 has its expression controlled by NOG [PMID 27188386].
ZNF160 has its state changed by AQP7 [PMID 11972053, 32406909]; AQP9 [PMID 11972053, 19341753, 32406909]; AS3MT [PMID 28537708, 32406909]; CTSL [PMID 23968587, 32406909]; GSTO1 [PMID 16930657, 32406909]; PNP [PMID 12928150, 19248796, 32406909]; SLCO1B1 [PMID 16479312, 32406909].
ZNF160 is affected by (-)-epigallocatechin 3-gallate [PMID 22079256]; CGP 52608 [PMID 28238834]; Enterolactone [PMID 19167446]; all-trans-retinoic acid [PMID 33167477]; arsenite(3-) [PMID 32406909]; atrazine [PMID 22378314]; benzo[a]pyrene [PMID 27901495]; benzo[a]pyrene diol epoxide I [PMID 20018196]; coumestrol [PMID 19167446]; dioxygen [PMID 24236059]; dorsomorphin [PMID 27188386]; doxorubicin [PMID 29803840]; entinostat [PMID 27188386]; folic acid [PMID 21867686]; formaldehyde [PMID 23649840]; lead diacetate [PMID 22839698]; paracetamol [PMID 26690555]; phenylmercury acetate [PMID 26272509, 27188386]; potassium chromate [PMID 22079256]; silicon dioxide [PMID 25895662]; sodium arsenite [PMID 34032870]; sunitinib [PMID 31533062]; valproic acid [PMID 23179753, 27188386, 28001369]; vorinostat [PMID 27188386]; zinc protoporphyrin [PMID 22839698].
ZNF160 is in a complex with G3BP1; RORA.